SCRIB
Type: protein
Organism: Homo sapiens
Identifier: Q14160
Protein name: Protein scribble homolog

Curated causal relations that act on it:
- CTNNB1 (Catenin beta-1) up-regulates the activity of SCRIB by binding.
  Evidence (PMID 21255999; Homo sapiens, neuron): Cadherins mediate the localization of vesicles to presynaptic compartments through multiple mechanisms. Cadherin-bound β-catenin then recruits scribble (Scrib) which acts as a scaffold for the further recruitment of proteins that mediate the localization of SVs.
- UBE3A (Ubiquitin-protein ligase E3A) destabilizes SCRIB by polyubiquitination.
  Evidence (PMID 11027293; in vitro): Human scribble (Vartul) is targeted for ubiquitin-mediated degradation by the high-risk papillomavirus E6 proteins and the E6AP ubiquitin-protein ligase
- ERK1/2 (protein family: MAPK3, MAPK1) acts, with unknown effect, on SCRIB by phosphorylation at Ser1448 (TSRQSPAsPPPLGGG), Ser853 (LPLLPPEsPGPLRQR).
  Evidence (PMID 20622900; Homo sapiens, HEK-293 cell): HScrib is a substrate of ERK and PKA. Under normal growth conditions, hScrib is phosphorylated at S853, most likely by ERK, and at S1445 by PKA. Interestingly, stimulation of MAPK by osmotic stress results in a marked loss of phosphorylation at the PKA site S1445, but a concomitant increase in phosphorylation at S1448, presumably also by ERK. At present, we have no information as to what are the functional consequences of ERK or PKA phosphorylation of hScrib. However, we can speculate that this will most likely affect the ability of hScrib to interact with some of its cellular partners, and studies are currently in progress to investigate these aspects further.
- PRKACA (cAMP-dependent protein kinase catalytic subunit alpha) acts, with unknown effect, on SCRIB by phosphorylation at Ser1445 (PSPTSRQsPASPPPL).
  Evidence (PMID 20622900; Homo sapiens, HEK-293 cell): HScrib is a substrate of ERK and PKA. Under normal growth conditions, hScrib is phosphorylated at S853, most likely by ERK, and at S1445 by PKA. Interestingly, stimulation of MAPK by osmotic stress results in a marked loss of phosphorylation at the PKA site S1445, but a concomitant increase in phosphorylation at S1448, presumably also by ERK. At present, we have no information as to what are the functional consequences of ERK or PKA phosphorylation of hScrib. However, we can speculate that this will most likely affect the ability of hScrib to interact with some of its cellular partners, and studies are currently in progress to investigate these aspects further.